MNXR163794: 3beta-hydroxy-4,4-dimethylsteroid,NADH:oxygen oxidoreductase

Reaction: NADH (MNXM10) + H(+) (MNXM1) + O2 (MNXM735438) + 3beta-Hydroxy-4,4-dimethylsteroid (MNXM814739) = 3beta-Hydroxy-4beta-hydroxymethyl-4alpha-methylsteroid (MNXM814740) + NAD(+) (MNXM8) + H2O (WATER)
Mass and charge balanced.
Compounds:
- NADH (MNXM10; chebi:57945), C21H27N7O14P2, charge -2, SMILES NC(=O)C1=CN([C@@H]2O[C@H](COP(=O)([O-])OP(=O)([O-])OC[C@H]3O[C@@H](N4C=NC5=C4N=CN=C5N)[C@H](O)[C@@H]3O)[C@@H](O)[C@H]2O)C=CC1
- H(+) (MNXM1; mnx:PROTON), H, charge 1, SMILES [H+]
- O2 (MNXM735438; chebi:15379), O2, charge 0, SMILES O=O
- 3beta-Hydroxy-4,4-dimethylsteroid (MNXM814739; keggC:C22103), C21H36O, charge 0, SMILES CC12CCCC1C1CCC3C(C)(CC[C@H](O)C3(C)C)C1CC2
- 3beta-Hydroxy-4beta-hydroxymethyl-4alpha-methylsteroid (MNXM814740; keggC:C22104), C21H36O2, charge 0, SMILES CC12CCCC1C1CCC3C(C)(CC[C@H](O)[C@]3(C)CO)C1CC2
- NAD(+) (MNXM8; chebi:57540), C21H26N7O14P2, charge -1, SMILES NC(=O)C1=CC=C[N+]([C@@H]2O[C@H](COP(=O)([O-])OP(=O)([O-])OC[C@H]3O[C@@H](N4C=NC5=C4N=CN=C5N)[C@H](O)[C@@H]3O)[C@@H](O)[C@H]2O)=C1
- H2O (WATER; mnx:WATER), H2O, charge 0, SMILES [H]O[H]
EC numbers: 1.14.13.246 (4beta-methylsterol monooxygenase)

The same reaction in each source database:
- KEGG R12357 (3beta-hydroxy-4,4-dimethylsteroid,NADH:oxygen oxidoreductase): 3beta-Hydroxy-4,4-dimethylsteroid + NADH + H+ + Oxygen <=> 3beta-Hydroxy-4beta-hydroxymethyl-4alpha-methylsteroid + NAD+ + H2O
